RPL36B (SGD:S000006438)
Organism: Saccharomyces cerevisiae S288C
Type: Gene Ontology causal activity model

Annotated activities:
- RPL36B has RNA binding [PMID 6337137]
- RPL36B acts in cytoplasmic translation [PMID 18782943]
- RPL36B has structural constituent of ribosome [PMID 18782943]
Other statements:
- RPL36B (part of cytosolic large ribosomal subunit) [PMID 18782943]